Reaction: H(+) [side 1] + ADP [side 1] + bafilomycin A1 [side 2] + phosphate [side 1] = ATP [side 1] + bafilomycin A1 [side 1] + H2O [side 1]
Mass and charge balanced. Transport between compartments.

The same reaction in each source database:
- ModelSEED: H2O [inside] + ATP [inside] + bafilomycin A1 [inside] = ADP [inside] + Phosphate [inside] + H+ [inside] + bafilomycin A1 [outside]

Names: xenobiotic-transporting ATPase; 3.6.3.44-RXN.ce.metaexp.CPD-10325_CPD-10325; ATP phosphohydrolase (steroid-exporting); ATP phosphohydrolase (xenobiotic-exporting); MDR protein; P-glycoprotein; PDR protein; multidrug-resistance protein; pleiotropic-drug-resistance protein; steroid-transporting ATPase
EC numbers: 3.6.3.44 (Transferred entry: 7.6.2.2)
Source identifiers: ModelSEED rxn18705
MetaNetX MNXR175008
